Pathway figure: The pyruvate carboxylase-pyruvate dehydrogenase axis in islet pyruvate metabolism
Paper: The pyruvate carboxylase-pyruvate dehydrogenase axis in islet pyruvate metabolism. Mary C. Sugden, et al. Islets. 2011 Nov 1;3(6):302-319. PMC3329512, F4
Automatic matches of the figure's words to Homo sapiens gene names (unchecked): PDC, CIC, PC

Caption: Figure 4. The pyruvate/citrate and pyruvate/isocitrate pathways are initiated by the conversion of pyruvate to both oxaloacetate (via PC) and acetyl-CoA (via PDC), allowing the formation of citrate and subsequently isocitrate. Both citrate and isocitrate can be transported to the cytosol by the citrate-isocitrate carrier (CIC), where citrate can be converted to isocitrate by cytosolic aconitase. Cytosolic citrate can be cleaved by ATP-citrate lyase (ACL) to acetyl-CoA and oxaloacetate. Oxaloacetate can be converted to malate by cytosolic MDH (cMDH), also generating NADH, and then the coupling factor NADPH can be generated by conversion of malate to pyruvate by cME (as in the pyruvate/malate pathway). Pyruvate can then re-enter the mitochondria completing the cycle. Since the pyruvate/citrate cycle also forms cytosolic acetyl-CoA, it can generate malonyl-CoA. Malonyl-CoA serves both as an intermediate in FA synthesis and also a potent inhibitor of FA oxidation at the level of carnitine palmitoyltransferase (CPT) 1. Cytosolic isocitrate can directly yield NADPH by its conversion to 2OG by cICDH. Potentially, 2OG can be converted to oxaloacetate by cAAT, thereby “joining” the pyruvate/citrate cycle, generating NADPH a second time at the level of cME or alternatively, enter the mitochondria via OGC and join the TCA cycle, at the step subsequent to mICDH, and be metabolized to oxaloacetate. AAT, aspartate aminotransferase; ACC, acetyl-CoA carboxylase; ACL, ATP-citrate lyase; CIC, citrate isocitrate carrier; ICDH, isocitrate dehydrogenase; MDH, malate dehydrogenase; ME, malic enzyme; MPC, mitochondrial pyruvate carrier; PC, pyruvate carboxylase; PDC, pyruvate dehydrogenase complex; OGC, 2-oxoglutarate carrier.
